Olfr960 (MGI:MGI:3030794)
Organism: Mus musculus
Type: Gene Ontology causal activity model

Annotated activities:
- Or10d4b acts causally upstream of or within G protein-coupled receptor signaling pathway [sequence alignment: PMID 14611657]
- Or10d4b acts causally upstream of or within sensory perception of smell [sequence alignment: PMID 14611657]
- Or10d4b has olfactory receptor activity [direct assay: PMID 25411495]
Other statements:
- Or10d4b (located in membrane) [sequence alignment: PMID 14611657]